Histidine in an organism that the file does not name
Subsystem of OptFlux repository model iBif452, a genome-scale metabolic model of an organism that the file does not name. It holds 8 reactions and 9 genes.

- ATP_C10H16N5O13P3 + 5-Phospho-alpha-D-ribose 1-diphosphate_C5H13O14P3 → Diphosphate_H4O7P2 + 1-(5-Phosphoribosyl)-ATP_C15H25N5O20P4 in the cytosol. ATP phosphoribosyltransferase (EC 2.4.2.17), encoded by BIFADO_01205.
- H2O_H2O + 1-(5-Phosphoribosyl)-ATP_C15H25N5O20P4 → H+ + Diphosphate_H4O7P2 + 1-(5-Phosphoribosyl)-AMP_C15H23N5O14P2 in the cytosol. phosphoribosyl-ATP pyrophosphatase (EC 3.6.1.31), encoded by BIFADO_01206.
- H2O_H2O + 1-(5-Phosphoribosyl)-AMP_C15H23N5O14P2 → 1-(5-Phosphoribosyl)-5-[(5-phosphoribosylamino)methylideneamino]imidazole-4-carboxamide_C15H25N5O15P2 in the cytosol. phosphoribosyl-AMP cyclohydrolase (EC 3.5.4.19), encoded by BIFADO_01212.
- 1-(5-Phosphoribosyl)-5-[(5-phosphoribosylamino)methylideneamino]imidazole-4-carboxamide_C15H25N5O15P2 ⇌ 5-[(5-phospho-1-deoxyribulos-1-ylamino)methylideneamino]-1-(5-phosphoribosyl)imidazole-4-carboxamide_C15H25N5O15P2 in the cytosol. 1-(5-phosphoribosyl)-5-[(5-phosphoribosylamino)methylideneamino)imidazole-4-carboxamide isomerase (EC 5.3.1.16), encoded by BIFADO_02239.
- L-Glutamine_C5H10N2O3 + 5-[(5-phospho-1-deoxyribulos-1-ylamino)methylideneamino]-1-(5-phosphoribosyl)imidazole-4-carboxamide_C15H25N5O15P2 → H+ + L-Glutamate_C5H9NO4 + 5-Amino-1-(5-Phospho-D-ribosyl)imidazole-4-carboxamide_C9H15N4O8P + D-erythro-1-(Imidazol-4-yl)glycerol 3-phosphate_C6H11N2O6P in the cytosol. Imidazole-glycerol-3-phosphate synthase (EC 2.4.2.-, 4.1.3.-, 4.3.2.), encoded by BIFADO_01213 and BIFADO_02240.
- L-Glutamate_C5H9NO4 + 3-(Imidazol-4-yl)-2-oxopropyl phosphate_C6H9N2O5P → 2-Oxoglutarate_C5H6O5 + L-Histidinol phosphate_C6H12N3O4P in the cytosol. histidinol-phosphate transaminase (EC 2.6.1.9), encoded by BIFADO_02243.
- D-erythro-1-(Imidazol-4-yl)glycerol 3-phosphate_C6H11N2O6P → H2O_H2O + 3-(Imidazol-4-yl)-2-oxopropyl phosphate_C6H9N2O5P in the cytosol. imidazoleglycerol-phosphate dehydratase (EC 4.2.1.19), encoded by BIFADO_02242.
- H2O_H2O + 2 NAD+_C21H27N7O14P2 + L-Histidinol_C6H11N3O → 3 H+ + 2 NADH_C21H29N7O14P2 + L-Histidine_C6H9N3O2 in the cytosol. histidinol dehydrogenase (EC 1.1.1.23), encoded by BIFADO_02244.

Genes: BIFADO_01205, BIFADO_01206, BIFADO_01212, BIFADO_02239, BIFADO_01213, BIFADO_02240, BIFADO_02242, BIFADO_02243, BIFADO_02244